Organism: Salmonella typhi

Member: Trehalose-6-phosphate synthase, gene otsA (STY2137), UniProt P0A1Q1, EC 2.4.1.15
  D-glucose 6-phosphate + UDP-alpha-D-glucose = alpha,alpha-trehalose 6-phosphate + UDP + H(+) [RHEA:18889]
  Function: Probably involved in the osmoprotection via the biosynthesis of trehalose. Catalyzes the transfer of glucose from UDP-alpha-D-glucose (UDP-Glc) to D-glucose 6-phosphate (Glc-6-P) to form trehalose-6-phosphate. Acts with retention of the anomeric configuration of the UDP-sugar donor.
  Evidence for the pathway: by similarity

Pathway: trehalose biosynthesis (glycan biosynthesis) in Salmonella typhi.
